RHEA:47224: dehydroepiandrosterone 3-sulfate + reduced [NADPH--hemoprotein reductase] + O2 = 16alpha-hydroxydehydroepiandrosterone 3-sulfate + oxidized [NADPH--hemoprotein reductase] + H2O + H(+)

Left side:
- dehydroepiandrosterone 3-sulfate [dehydroepiandrosterone sulfate(1−)]: CHEBI:57905; formula C19H27O5S, charge -1; SMILES C[C@]12CC[C@H](OS(=O)(=O)[O-])CC1=CC[C@@H]1[C@@H]2CC[C@]2(C)C(=O)CC[C@@H]12
- reduced [NADPH--hemoprotein reductase]: GENERIC:11964; reactive part FMNH2 (CHEBI:57618)
- O2 [dioxygen]: CHEBI:15379; formula O2, charge 0; SMILES O=O
Right side:
- 16alpha-hydroxydehydroepiandrosterone 3-sulfate [16α-hydroxydehydroepiandrosterone 3-sulfate(1−)]: CHEBI:87538; formula C19H27O6S, charge -1; SMILES C[C@]12CC[C@H](OS(=O)(=O)[O-])CC1=CC[C@@H]1[C@@H]2CC[C@]2(C)C(=O)[C@H](O)C[C@@H]12
- oxidized [NADPH--hemoprotein reductase]: GENERIC:11965; reactive part FMN (CHEBI:58210)
- H2O [water]: CHEBI:15377; formula H2O, charge 0; SMILES O
- H(+) [hydron]: CHEBI:15378; formula H, charge 1; SMILES [H+]
Reaction SMILES (left to right): [H][C@@]12CC=C3C[C@@H](OS(=O)(=O)[O-])CC[C@]3(C)[C@@]1([H])CC[C@]1(C)C(=O)CC[C@@]21[H].CC1=C(C)C=C2C(=C1)NC1=C(NC(=O)NC1=O)N2C[C@H](O)[C@H](O)[C@H](O)COP(=O)([O-])[O-].O=O>>[H][C@@]12CC=C3C[C@@H](OS(=O)(=O)[O-])CC[C@]3(C)[C@@]1([H])CC[C@]1(C)C(=O)[C@H](O)C[C@@]21[H].CC1=C(C)C=C2C(=C1)/N=C1/C(=O)[N-]C(=O)N=C1N2C[C@H](O)[C@H](O)[C@H](O)COP(=O)([O-])[O-].[H]O[H].[H+]
Status: approved, chemically balanced.

Enzymes curated in Swiss-Prot (1 proteins, 1 organisms):
- Homo sapiens (Human): CYP3A7, Cytochrome P450 3A7 (P24462; physiological direction left-to-right; experimental; PMID:17178770, PMID:9555064)

Literature: PMID:9555064, PMID:17178770
